Organism: Homo sapiens
Source: TCDB, family

Members (14):
APAF1, CDC20, DMXL1, DMXL2, FBXL20, GNA11, GNAS, GNB1, GNB2, GNGT2, PREB, RACK1, RHOA, WDR47

Category: G-Protein αβγ Complex (GPC)